Published model iRS1563: Limonene and pinene degradation
Organism: Zea mays
13 reactions and 14 genes.
The model file names no subsystems; reactions are grouped by the subsystem or pathway that their identifiers have in BiGG, VMH, KEGG or MetaCyc, so a group may be only a fragment of its pathway.

- H2O + NAD+ + Perillyl aldehyde -> NADH + 2 H+ + Perillic acid in the cytoplasm. Aldehyde:NAD+ oxidoreductase, encoded by LOC103638170.
- ATP + 2 CoA + 2 Perillic acid <-> H2O + ADP + Orthophosphate + 2 Perillyl-CoA in the cytoplasm. perillic acid:CoA ligase (ADP-forming), no gene assigned.
- H2O + Perillyl-CoA <-> 2-Hydroxy-4-isopropenylcyclohexane-1-carboxyl-CoA in the cytoplasm. 2-hydroxy-4-isopropenylcyclohexane-1-carboxyl-CoA hydro-lyase, no gene assigned.
- Hydrogen-acceptor + 2-Hydroxy-4-isopropenylcyclohexane-1-carboxyl-CoA -> Hydrogen-donor + 4-Isopropenyl-2-oxy-cyclohexanecarboxyl-CoA in the cytoplasm. rxn07103, encoded by LOC100193279.
- Hydrogen-donor + alpha-Pinene -> H2O + Hydrogen-acceptor + Myrtenol in the cytoplasm. alpha-Pinene dehydrogenase, encoded by LOC100275494.
- Oxygen + Hydrogen-acceptor + Myrtenol -> 2 H2O + Hydrogen-donor + Myrtenal in the cytoplasm. Myrtenol dehydrogenase, encoded by LOC100272982.
- Oxygen + alpha-Pinene -> H2O + Pinocarveol in the cytoplasm. alpha-Pinene monooxygenase, encoded by LOC103627785 and LOC103627785.
- Pinocarveol -> Pinocarvone in the cytoplasm. Pinocarveol dehydrogenase, encoded by LOC100193476 or LOC100280321 or (LOC542438 and LOC100280321) or LOC100216722.
- H2O + cis-2-Methyl-5-isopropylhexa-2,5-dienoyl-CoA -> 3-Hydroxy-2,6-dimethyl-5-methylene-heptanoyl-CoA in the cytoplasm. cis-2-Methyl-5-isopropylhexa-2,5-dienoyl-CoA hydro-lyase, encoded by (LOC100383438 and LOC103641531) or LOC100279491.
- NAD+ + 3-Hydroxy-2,6-dimethyl-5-methylene-heptanoyl-CoA -> NADH + H+ + 2,6-Dimethyl-5-methylene-3-oxo-heptanoyl-CoA in the cytoplasm. 3-Hydroxy-2,6-dimethyl-5-methylene-heptanoyl-CoA dehydrogenase, no gene assigned.
- CoA + 2,6-Dimethyl-5-methylene-3-oxo-heptanoyl-CoA -> Propanoyl-CoA + 3-Isopropylbut-3-enoyl-CoA in the cytoplasm. 2,6-Dimethyl-5-methylene-3-oxo-heptanoyl-CoA C-acetyltransferase, no gene assigned.
- H2O + 3-Isopropylbut-3-enoyl-CoA -> CoA + H+ + 3-Isopropylbut-3-enoic acid in the cytoplasm. 3-Isopropylbut-3-enoyl-CoA thioesterase, no gene assigned.
- H2O + trans-2-Methyl-5-isopropylhexa-2,5-dienoyl-CoA -> 3-Hydroxy-2,6-dimethyl-5-methylene-heptanoyl-CoA in the cytoplasm. trans-2-Methyl-5-isopropylhexa-2,5-dienoyl-CoA hydro-lyase, encoded by (LOC100279574 and LOC100279574) and (LOC100279574 and LOC100279574) and (LOC100279574 and LOC100279574) and (LOC100279574 and LOC100279574) and (GRMZM2G448344 and GRMZM2G448344).